Tetrachlorodibenzodioxin (part 12 of 41)
Mus musculus, Comparative Toxicogenomics Database, MeSH D013749

- Tetrachlorodibenzodioxin promotes the reaction [AHR protein binds to CYP26A1 gene] (PMID 28213091)
- Tetrachlorodibenzodioxin promotes the reaction [AHR protein binds to CYP27A1 gene] (PMID 28213091)
- Tetrachlorodibenzodioxin promotes the reaction [AHR protein binds to CYP2A4 gene] (PMID 28213091)
- Tetrachlorodibenzodioxin promotes the reaction [AHR protein binds to CYP2A5 gene] (PMID 28213091)
- Tetrachlorodibenzodioxin promotes the reaction [AHR protein binds to CYP2B10 gene] (PMID 28213091)
- Tetrachlorodibenzodioxin promotes the reaction [AHR protein binds to CYP2B13 gene] (PMID 28213091)
- Tetrachlorodibenzodioxin promotes the reaction [AHR protein binds to CYP2B9 gene] (PMID 28213091)
- Tetrachlorodibenzodioxin promotes the reaction [AHR protein binds to CYP2C23 gene] (PMID 28213091)
- Tetrachlorodibenzodioxin promotes the reaction [AHR protein binds to CYP2C39 gene] (PMID 28213091)
- Tetrachlorodibenzodioxin promotes the reaction [AHR protein binds to CYP2C40 gene] (PMID 28213091)
- Tetrachlorodibenzodioxin promotes the reaction [AHR protein binds to CYP2C50 gene] (PMID 28213091)
- Tetrachlorodibenzodioxin promotes the reaction [AHR protein binds to CYP2C54 gene] (PMID 28213091)
- Tetrachlorodibenzodioxin promotes the reaction [AHR protein binds to CYP2C55 gene] (PMID 28213091)
- Tetrachlorodibenzodioxin promotes the reaction [AHR protein binds to CYP2C67 gene] (PMID 28213091)
- Tetrachlorodibenzodioxin promotes the reaction [AHR protein binds to CYP2C68 gene] (PMID 28213091)
- Tetrachlorodibenzodioxin promotes the reaction [AHR protein binds to CYP2C69 gene] (PMID 28213091)
- Tetrachlorodibenzodioxin promotes the reaction [AHR protein binds to CYP2D22 gene] (PMID 28213091)
- Tetrachlorodibenzodioxin promotes the reaction [AHR protein binds to CYP2D26 gene] (PMID 28213091)
- Tetrachlorodibenzodioxin promotes the reaction [AHR protein binds to CYP2D37-PS gene] (PMID 28213091)
- Tetrachlorodibenzodioxin promotes the reaction [AHR protein binds to CYP2D40 gene] (PMID 28213091)
- Tetrachlorodibenzodioxin promotes the reaction [AHR protein binds to CYP2D9 gene] (PMID 28213091)
- Tetrachlorodibenzodioxin promotes the reaction [AHR protein binds to CYP2E1 gene] (PMID 28213091)
- Tetrachlorodibenzodioxin promotes the reaction [AHR protein binds to CYP2F2 gene] (PMID 28213091)
- Tetrachlorodibenzodioxin promotes the reaction [AHR protein binds to CYP2G1 gene] (PMID 28213091)
- Tetrachlorodibenzodioxin promotes the reaction [AHR protein binds to CYP2J5 gene] (PMID 28213091)
- Tetrachlorodibenzodioxin promotes the reaction [AHR protein binds to CYP2S1 gene] (PMID 28213091)
- Tetrachlorodibenzodioxin promotes the reaction [AHR protein binds to CYP2U1 gene] (PMID 28213091)
- Tetrachlorodibenzodioxin promotes the reaction [AHR protein binds to CYP3A11 gene] (PMID 28213091)
- Tetrachlorodibenzodioxin promotes the reaction [AHR protein binds to CYP3A16 gene] (PMID 28213091)
- Tetrachlorodibenzodioxin promotes the reaction [AHR protein binds to CYP3A25 gene] (PMID 28213091)
- Tetrachlorodibenzodioxin promotes the reaction [AHR protein binds to CYP46A1 gene] (PMID 28213091)
- Tetrachlorodibenzodioxin promotes the reaction [AHR protein binds to CYP4A10 gene] (PMID 28213091)
- Tetrachlorodibenzodioxin promotes the reaction [AHR protein binds to CYP4A31 gene] (PMID 28213091)
- Tetrachlorodibenzodioxin promotes the reaction [AHR protein binds to CYP4A32 gene] (PMID 28213091)
- Tetrachlorodibenzodioxin promotes the reaction [AHR protein binds to CYP4B1 gene] (PMID 28213091)
- Tetrachlorodibenzodioxin promotes the reaction [AHR protein binds to CYP4F14 gene] (PMID 28213091)
- Tetrachlorodibenzodioxin promotes the reaction [AHR protein binds to CYP4F17 gene] (PMID 28213091)
- Tetrachlorodibenzodioxin promotes the reaction [AHR protein binds to CYP4V3 gene] (PMID 28213091)
- Tetrachlorodibenzodioxin promotes the reaction [AHR protein binds to CYP51 gene] (PMID 28213091)
- Tetrachlorodibenzodioxin promotes the reaction [AHR protein binds to CYP7A1 gene] (PMID 28213091)
- Tetrachlorodibenzodioxin promotes the reaction [AHR protein binds to CYP7B1 gene] (PMID 28213091)
- Tetrachlorodibenzodioxin promotes the reaction [AHR protein binds to CYP8B1 gene] (PMID 28213091)
- Tetrachlorodibenzodioxin promotes the reaction [AHR protein binds to DAP gene] (PMID 20819909)
- Tetrachlorodibenzodioxin promotes the reaction [AHR protein binds to DCLRE1C promoter] (PMID 19654925)
- Tetrachlorodibenzodioxin promotes the reaction [AHR protein binds to DCTN5 promoter] (PMID 19654925)
- Tetrachlorodibenzodioxin promotes the reaction [AHR protein binds to DDC gene] (PMID 28213091)
- Tetrachlorodibenzodioxin promotes the reaction [AHR protein binds to DDR1 promoter] (PMID 19654925)
- Tetrachlorodibenzodioxin promotes the reaction [AHR protein binds to DDX17 promoter] (PMID 19654925)
- Tetrachlorodibenzodioxin promotes the reaction [AHR protein binds to DDX24 promoter] (PMID 19654925)
- Tetrachlorodibenzodioxin promotes the reaction [AHR protein binds to DDX28 promoter] (PMID 19654925)
- Tetrachlorodibenzodioxin promotes the reaction [AHR protein binds to DDX3Y promoter] (PMID 19654925)
- Tetrachlorodibenzodioxin promotes the reaction [AHR protein binds to DDX6 promoter] (PMID 19654925)
- Tetrachlorodibenzodioxin promotes the reaction [AHR protein binds to DEFB37 promoter] (PMID 19654925)
- Tetrachlorodibenzodioxin promotes the reaction [AHR protein binds to DERL1 gene] (PMID 21762485)
- Tetrachlorodibenzodioxin promotes the reaction [AHR protein binds to DGAT2 gene] (PMID 28213091)
- Tetrachlorodibenzodioxin promotes the reaction [AHR protein binds to DHCR24 gene] (PMID 28213091)
- Tetrachlorodibenzodioxin promotes the reaction [AHR protein binds to DHPS promoter] (PMID 19654925)
- Tetrachlorodibenzodioxin promotes the reaction [AHR protein binds to DHRS11 gene] (PMID 20819909)
- Tetrachlorodibenzodioxin promotes the reaction [AHR protein binds to DKK2 promoter] (PMID 19654925)
- Tetrachlorodibenzodioxin promotes the reaction [AHR protein binds to DLGAP4 promoter] (PMID 19654925)
- Tetrachlorodibenzodioxin promotes the reaction [AHR protein binds to DLL4 promoter] (PMID 19654925)
- Tetrachlorodibenzodioxin promotes the reaction [AHR protein binds to DMRTA1 promoter] (PMID 19654925)
- Tetrachlorodibenzodioxin promotes the reaction [AHR protein binds to DNAAF10 promoter] (PMID 19654925)
- Tetrachlorodibenzodioxin promotes the reaction [AHR protein binds to DNAAF1 promoter] (PMID 19654925)
- Tetrachlorodibenzodioxin promotes the reaction [AHR protein binds to DNAAF4 promoter] (PMID 19654925)
- Tetrachlorodibenzodioxin promotes the reaction [AHR protein binds to DNM2 gene] (PMID 28213091)
- Tetrachlorodibenzodioxin promotes the reaction [AHR protein binds to DNTT promoter] (PMID 19654925)
- Tetrachlorodibenzodioxin promotes the reaction [AHR protein binds to DPAGT1 gene] (PMID 28213091)
- Tetrachlorodibenzodioxin promotes the reaction [AHR protein binds to DPM1 promoter] (PMID 19654925)
- Tetrachlorodibenzodioxin promotes the reaction [AHR protein binds to DPM3 promoter] (PMID 19654925)
- Tetrachlorodibenzodioxin promotes the reaction [AHR protein binds to DPP8 promoter] (PMID 19654925)
- Tetrachlorodibenzodioxin promotes the reaction [AHR protein binds to DRC1 promoter] (PMID 19654925)
- Tetrachlorodibenzodioxin promotes the reaction [AHR protein binds to DSPP promoter] (PMID 19654925)
- Tetrachlorodibenzodioxin promotes the reaction [AHR protein binds to DTWD1 promoter] (PMID 19654925)
- Tetrachlorodibenzodioxin promotes the reaction [AHR protein binds to DULLARD promoter] (PMID 19654925)
- Tetrachlorodibenzodioxin promotes the reaction [AHR protein binds to DUS2 promoter] (PMID 19654925)
- Tetrachlorodibenzodioxin promotes the reaction [AHR protein binds to DUSP14 gene] (PMID 20819909)
- Tetrachlorodibenzodioxin promotes the reaction [AHR protein binds to DYNC1H1 promoter] (PMID 19654925)
- Tetrachlorodibenzodioxin promotes the reaction [AHR protein binds to E2F4 promoter] (PMID 19654925)
- Tetrachlorodibenzodioxin promotes the reaction [AHR protein binds to E4F1 promoter] (PMID 19654925)
- Tetrachlorodibenzodioxin promotes the reaction [AHR protein binds to EAPP promoter] (PMID 19654925)
- Tetrachlorodibenzodioxin promotes the reaction [AHR protein binds to EBF1 promoter] (PMID 19654925)
- Tetrachlorodibenzodioxin promotes the reaction [AHR protein binds to ECD promoter] (PMID 19654925)
- Tetrachlorodibenzodioxin promotes the reaction [AHR protein binds to ECE1 gene] (PMID 20819909)
- Tetrachlorodibenzodioxin promotes the reaction [AHR protein binds to EDA2R promoter] (PMID 19654925)
- Tetrachlorodibenzodioxin promotes the reaction [AHR protein binds to EDC3 gene] (PMID 21762485)
- Tetrachlorodibenzodioxin promotes the reaction [AHR protein binds to EEF2KMT promoter] (PMID 19654925)
- Tetrachlorodibenzodioxin promotes the reaction [AHR protein binds to EFHD2 promoter] (PMID 19654925)
- Tetrachlorodibenzodioxin promotes the reaction [AHR protein binds to EHMT1 promoter] (PMID 19654925)
- Tetrachlorodibenzodioxin promotes the reaction [AHR protein binds to EIF1B promoter] (PMID 19654925)
- Tetrachlorodibenzodioxin promotes the reaction [AHR protein binds to EIF3I promoter] (PMID 19654925)
- Tetrachlorodibenzodioxin promotes the reaction [AHR protein binds to EIF5 promoter] (PMID 19654925)
- Tetrachlorodibenzodioxin promotes the reaction [AHR protein binds to ELAC1 promoter] (PMID 19654925)
- Tetrachlorodibenzodioxin promotes the reaction [AHR protein binds to ELFN1 promoter] (PMID 19654925)
- Tetrachlorodibenzodioxin promotes the reaction [AHR protein binds to ELK4 promoter] (PMID 19654925)
- Tetrachlorodibenzodioxin promotes the reaction [AHR protein binds to ELMO2 promoter] (PMID 19654925)
- Tetrachlorodibenzodioxin promotes the reaction [AHR protein binds to ELOVL1 promoter] (PMID 19654925)
- Tetrachlorodibenzodioxin promotes the reaction [AHR protein binds to ELOVL2 gene] (PMID 28213091)
- Tetrachlorodibenzodioxin promotes the reaction [AHR protein binds to ELOVL6 gene] (PMID 28213091)
- Tetrachlorodibenzodioxin promotes the reaction [AHR protein binds to ENO4 promoter] (PMID 19654925)
- Tetrachlorodibenzodioxin promotes the reaction [AHR protein binds to EPAS1 gene] (PMID 28213091)
- Tetrachlorodibenzodioxin promotes the reaction [AHR protein binds to EPN1 promoter] (PMID 19654925)
- Tetrachlorodibenzodioxin promotes the reaction [AHR protein binds to EPSTI1 promoter] (PMID 19654925)
- Tetrachlorodibenzodioxin promotes the reaction [AHR protein binds to ERBB2 promoter] (PMID 19654925)
- Tetrachlorodibenzodioxin promotes the reaction [AHR protein binds to ERBB3 gene] (PMID 21762485)
- Tetrachlorodibenzodioxin promotes the reaction [AHR protein binds to ERBB3 promoter] (PMID 21889950)
- Tetrachlorodibenzodioxin promotes the reaction [AHR protein binds to ERCC1 promoter] (PMID 19654925)
- Tetrachlorodibenzodioxin promotes the reaction [AHR protein binds to ERCC3 promoter] (PMID 19654925)
- Tetrachlorodibenzodioxin promotes the reaction [AHR protein binds to EREG promoter] (PMID 16192470)
- Tetrachlorodibenzodioxin promotes the reaction [AHR protein binds to ERF promoter] (PMID 19654925)
- Tetrachlorodibenzodioxin promotes the reaction [AHR protein binds to ERLEC1 promoter] (PMID 19654925)
- Tetrachlorodibenzodioxin promotes the reaction [AHR protein binds to ESRP2 promoter] (PMID 19654925)
- Tetrachlorodibenzodioxin promotes the reaction [AHR protein binds to ESRRG promoter] (PMID 19654925)
- Tetrachlorodibenzodioxin promotes the reaction [AHR protein binds to ESYT3 promoter] (PMID 19654925)
- Tetrachlorodibenzodioxin promotes the reaction [AHR protein binds to ETNK2 gene] (PMID 28213091)
- Tetrachlorodibenzodioxin promotes the reaction [AHR protein binds to EXOC8 promoter] (PMID 19654925)
- Tetrachlorodibenzodioxin promotes the reaction [AHR protein binds to FADS1 gene] (PMID 28213091)
- Tetrachlorodibenzodioxin promotes the reaction [AHR protein binds to FADS2 gene] (PMID 28213091)
- Tetrachlorodibenzodioxin promotes the reaction [AHR protein binds to FADS3 promoter] (PMID 19654925)
- Tetrachlorodibenzodioxin promotes the reaction [AHR protein binds to FADS6 gene] (PMID 28213091)
- Tetrachlorodibenzodioxin promotes the reaction [AHR protein binds to FAM167B promoter] (PMID 19654925)
- Tetrachlorodibenzodioxin promotes the reaction [AHR protein binds to FAM185A promoter] (PMID 19654925)
- Tetrachlorodibenzodioxin promotes the reaction [AHR protein binds to FAM193B promoter] (PMID 19654925)
- Tetrachlorodibenzodioxin promotes the reaction [AHR protein binds to FAM50A promoter] (PMID 19654925)
- Tetrachlorodibenzodioxin promotes the reaction [AHR protein binds to FANCA gene] (PMID 20819909)
- Tetrachlorodibenzodioxin promotes the reaction [AHR protein binds to FBXL5 gene] (PMID 28213091)
- Tetrachlorodibenzodioxin promotes the reaction [AHR protein binds to FBXO17 promoter] (PMID 19654925)
- Tetrachlorodibenzodioxin promotes the reaction [AHR protein binds to FBXO42 promoter] (PMID 19654925)
- Tetrachlorodibenzodioxin promotes the reaction [AHR protein binds to FBXW7 promoter] (PMID 19654925)
- Tetrachlorodibenzodioxin promotes the reaction [AHR protein binds to FDFT1 gene] (PMID 28213091)
- Tetrachlorodibenzodioxin promotes the reaction [AHR protein binds to FECH gene] (PMID 28213091)
- Tetrachlorodibenzodioxin promotes the reaction [AHR protein binds to FGF16 promoter] (PMID 19654925)
- Tetrachlorodibenzodioxin promotes the reaction [AHR protein binds to FGF21 promoter] (PMID 24769090)
- Tetrachlorodibenzodioxin promotes the reaction [AHR protein binds to FGL1 promoter] (PMID 19654925)
- Tetrachlorodibenzodioxin promotes the reaction [AHR protein binds to FHIP1B promoter] (PMID 19654925)
- Tetrachlorodibenzodioxin promotes the reaction [AHR protein binds to FJX1 promoter] (PMID 19654925)
- Tetrachlorodibenzodioxin promotes the reaction [AHR protein binds to FLVCR2 gene] (PMID 28213091)
- Tetrachlorodibenzodioxin promotes the reaction [AHR protein binds to FLYWCH2 promoter] (PMID 19654925)
- Tetrachlorodibenzodioxin promotes the reaction [AHR protein binds to FMO3 enhancer] (PMID 18765683)
- Tetrachlorodibenzodioxin promotes the reaction [AHR protein binds to FMO3 promoter] (PMID 21889950)
- Tetrachlorodibenzodioxin promotes the reaction [AHR protein binds to FMO5 promoter] (PMID 19654925)
- Tetrachlorodibenzodioxin promotes the reaction [AHR protein binds to FNDC4 promoter] (PMID 19654925)
- Tetrachlorodibenzodioxin promotes the reaction [AHR protein binds to FOXG1 promoter] (PMID 19654925)
- Tetrachlorodibenzodioxin promotes the reaction [AHR protein binds to FOXO3A promoter] (PMID 19654925)
- Tetrachlorodibenzodioxin promotes the reaction [AHR protein binds to FOXO3 promoter] (PMID 21889950)
- Tetrachlorodibenzodioxin promotes the reaction [AHR protein binds to FRG1 promoter] (PMID 19654925)
- Tetrachlorodibenzodioxin promotes the reaction [AHR protein binds to FSCN3 promoter] (PMID 19654925)
- Tetrachlorodibenzodioxin promotes the reaction [AHR protein binds to FTH1 gene] (PMID 28213091)
- Tetrachlorodibenzodioxin promotes the reaction [AHR protein binds to FTH1 promoter] (PMID 19654925)
- Tetrachlorodibenzodioxin promotes the reaction [AHR protein binds to FTL1 gene] (PMID 28213091)
- Tetrachlorodibenzodioxin promotes the reaction [AHR protein binds to FUBP1 promoter] (PMID 19654925)
- Tetrachlorodibenzodioxin promotes the reaction [AHR protein binds to FXN gene] (PMID 28213091)
- Tetrachlorodibenzodioxin promotes the reaction [AHR protein binds to FXYD2 promoter] (PMID 19654925)
- Tetrachlorodibenzodioxin promotes the reaction [AHR protein binds to FYCO1 promoter] (PMID 19654925)
- Tetrachlorodibenzodioxin promotes the reaction [AHR protein binds to G6PDX promoter] (PMID 19654925)
- Tetrachlorodibenzodioxin promotes the reaction [AHR protein binds to GABARAP promoter] (PMID 21889950)
- Tetrachlorodibenzodioxin promotes the reaction [AHR protein binds to GABRP promoter] (PMID 19654925)
- Tetrachlorodibenzodioxin promotes the reaction [AHR protein binds to GADD45B gene] (PMID 28213091)
- Tetrachlorodibenzodioxin promotes the reaction [AHR protein binds to GADD45G promoter] (PMID 21889950)
- Tetrachlorodibenzodioxin promotes the reaction [AHR protein binds to GALC promoter] (PMID 19654925)
- Tetrachlorodibenzodioxin promotes the reaction [AHR protein binds to GALE gene] (PMID 28213091)
- Tetrachlorodibenzodioxin promotes the reaction [AHR protein binds to GALE promoter] (PMID 19654925)
- Tetrachlorodibenzodioxin promotes the reaction [AHR protein binds to GALNT14 promoter] (PMID 19654925)
- Tetrachlorodibenzodioxin promotes the reaction [AHR protein binds to GANAB promoter] (PMID 19654925)
- Tetrachlorodibenzodioxin promotes the reaction [AHR protein binds to GAS7 gene] (PMID 20819909)
- Tetrachlorodibenzodioxin promotes the reaction [AHR protein binds to GATAD1 promoter] (PMID 19654925)
- Tetrachlorodibenzodioxin promotes the reaction [AHR protein binds to GCHFR gene] (PMID 20819909)
- Tetrachlorodibenzodioxin promotes the reaction [AHR protein binds to GCNT2 promoter] (PMID 19654925)
- Tetrachlorodibenzodioxin promotes the reaction [AHR protein binds to GIT2 promoter] (PMID 19654925)
- Tetrachlorodibenzodioxin promotes the reaction [AHR protein binds to GJB2 promoter] (PMID 19654925)
- Tetrachlorodibenzodioxin promotes the reaction [AHR protein binds to GJB5 promoter] (PMID 19654925)
- Tetrachlorodibenzodioxin promotes the reaction [AHR protein binds to GK gene] (PMID 28213091)
- Tetrachlorodibenzodioxin promotes the reaction [AHR protein binds to GLCE promoter] (PMID 19654925)
- Tetrachlorodibenzodioxin promotes the reaction [AHR protein binds to GLIPR1 gene] (PMID 20819909)
- Tetrachlorodibenzodioxin promotes the reaction [AHR protein binds to GLIPR1L2 promoter] (PMID 19654925)
- Tetrachlorodibenzodioxin promotes the reaction [AHR protein binds to GLIPR2 gene] (PMID 20819909)
- Tetrachlorodibenzodioxin promotes the reaction [AHR protein binds to GLOD4 promoter] (PMID 19654925)
- Tetrachlorodibenzodioxin promotes the reaction [AHR protein binds to GLRA4 promoter] (PMID 19654925)
- Tetrachlorodibenzodioxin promotes the reaction [AHR protein binds to GLYR1 promoter] (PMID 19654925)
- Tetrachlorodibenzodioxin promotes the reaction [AHR protein binds to GNB5 gene] (PMID 20819909)
- Tetrachlorodibenzodioxin promotes the reaction [AHR protein binds to GNL3 promoter] (PMID 19654925)
- Tetrachlorodibenzodioxin promotes the reaction [AHR protein binds to GNRH1 promoter] (PMID 19654925)
- Tetrachlorodibenzodioxin promotes the reaction [AHR protein binds to GNS promoter] (PMID 19654925)
- Tetrachlorodibenzodioxin promotes the reaction [AHR protein binds to GOLT1A promoter] (PMID 19654925)
- Tetrachlorodibenzodioxin promotes the reaction [AHR protein binds to GORASP1 promoter] (PMID 19654925)
- Tetrachlorodibenzodioxin promotes the reaction [AHR protein binds to GOT1 promoter] (PMID 19654925)
- Tetrachlorodibenzodioxin promotes the reaction [AHR protein binds to GPAM gene] (PMID 28213091)
- Tetrachlorodibenzodioxin promotes the reaction [AHR protein binds to GPAT4 gene] (PMID 28213091)
- Tetrachlorodibenzodioxin promotes the reaction [AHR protein binds to GPATCH3 promoter] (PMID 19654925)
- Tetrachlorodibenzodioxin promotes the reaction [AHR protein binds to GPC3 promoter] (PMID 19654925)
- Tetrachlorodibenzodioxin promotes the reaction [AHR protein binds to GPKOW promoter] (PMID 19654925)
- Tetrachlorodibenzodioxin promotes the reaction [AHR protein binds to GPN3 promoter] (PMID 19654925)
- Tetrachlorodibenzodioxin promotes the reaction [AHR protein binds to GPR17 promoter] (PMID 19654925)
- Tetrachlorodibenzodioxin promotes the reaction [AHR protein binds to GPR68 gene] (PMID 20819909)
- Tetrachlorodibenzodioxin promotes the reaction [AHR protein binds to GPRIN1 promoter] (PMID 19654925)
- Tetrachlorodibenzodioxin promotes the reaction [AHR protein binds to GRAMD2A promoter] (PMID 19654925)
- Tetrachlorodibenzodioxin promotes the reaction [AHR protein binds to GRAMD2B gene] (PMID 20819909)
- Tetrachlorodibenzodioxin promotes the reaction [AHR protein binds to GRIN1 promoter] (PMID 19654925)
- Tetrachlorodibenzodioxin promotes the reaction [AHR protein binds to GRTP1 promoter] (PMID 19654925)
- Tetrachlorodibenzodioxin promotes the reaction [AHR protein binds to GSDMA2 promoter] (PMID 19654925)
- Tetrachlorodibenzodioxin promotes the reaction [AHR protein binds to GSTA1 gene] (PMID 28213091)
- Tetrachlorodibenzodioxin promotes the reaction [AHR protein binds to GSTK1 promoter] (PMID 19654925)
- Tetrachlorodibenzodioxin promotes the reaction [AHR protein binds to GSTP1 gene] (PMID 28213091)
- Tetrachlorodibenzodioxin promotes the reaction [AHR protein binds to GSTT3 gene] (PMID 28213091)
- Tetrachlorodibenzodioxin promotes the reaction [AHR protein binds to GSTZ1 promoter] (PMID 19654925)
- Tetrachlorodibenzodioxin promotes the reaction [AHR protein binds to GTF2A1 promoter] (PMID 19654925)
- Tetrachlorodibenzodioxin promotes the reaction [AHR protein binds to H2-AB1 promoter] (PMID 19654925)
- Tetrachlorodibenzodioxin promotes the reaction [AHR protein binds to H2BC27 promoter] (PMID 19654925)
- Tetrachlorodibenzodioxin promotes the reaction [AHR protein binds to H2-OB promoter] (PMID 19654925)
- Tetrachlorodibenzodioxin promotes the reaction [AHR protein binds to H3C14 promoter] (PMID 19654925)
- Tetrachlorodibenzodioxin promotes the reaction [AHR protein binds to H3C4 promoter] (PMID 19654925)
- Tetrachlorodibenzodioxin promotes the reaction [AHR protein binds to H3C8 promoter] (PMID 19654925)
- Tetrachlorodibenzodioxin promotes the reaction [AHR protein binds to H4C2 promoter] (PMID 19654925)
- Tetrachlorodibenzodioxin promotes the reaction [AHR protein binds to HACD4 promoter] (PMID 19654925)
- Tetrachlorodibenzodioxin promotes the reaction [AHR protein binds to HAMP promoter] (PMID 19654925)
- Tetrachlorodibenzodioxin promotes the reaction [AHR protein binds to HAO1 gene] (PMID 28213091)
- Tetrachlorodibenzodioxin promotes the reaction [AHR protein binds to HAPLN2 promoter] (PMID 19654925)
- Tetrachlorodibenzodioxin promotes the reaction [AHR protein binds to HAPLN4 promoter] (PMID 19654925)
- Tetrachlorodibenzodioxin promotes the reaction [AHR protein binds to HBA-A1 promoter] (PMID 19654925)
- Tetrachlorodibenzodioxin promotes the reaction [AHR protein binds to HEBP1 gene] (PMID 28213091)
- Tetrachlorodibenzodioxin promotes the reaction [AHR protein binds to HES1 promoter] (PMID 21889950)
- Tetrachlorodibenzodioxin promotes the reaction [AHR protein binds to HESX1 promoter] (PMID 19654925)
- Tetrachlorodibenzodioxin promotes the reaction [AHR protein binds to HFE gene] (PMID 28213091)
- Tetrachlorodibenzodioxin promotes the reaction [AHR protein binds to HHIP promoter] (PMID 19654925)
- Tetrachlorodibenzodioxin promotes the reaction [AHR protein binds to HIF1A gene] (PMID 28213091)
- Tetrachlorodibenzodioxin promotes the reaction [AHR protein binds to HIP1 gene] (PMID 20819909)
- Tetrachlorodibenzodioxin promotes the reaction [AHR protein binds to HIRA promoter] (PMID 19654925)
- Tetrachlorodibenzodioxin promotes the reaction [AHR protein binds to HIVEP3 gene] (PMID 20819909)
- Tetrachlorodibenzodioxin promotes the reaction [AHR protein binds to HJURP promoter] (PMID 19654925)
- Tetrachlorodibenzodioxin promotes the reaction [AHR protein binds to HJV gene] (PMID 28213091)
- Tetrachlorodibenzodioxin promotes the reaction [AHR protein binds to HMGCR gene] (PMID 28213091)
- Tetrachlorodibenzodioxin promotes the reaction [AHR protein binds to HMGCS2 gene] (PMID 28213091)
- Tetrachlorodibenzodioxin promotes the reaction [AHR protein binds to HMGN3 promoter] (PMID 19654925)
- Tetrachlorodibenzodioxin promotes the reaction [AHR protein binds to HMOX1 gene] (PMID 28213091)
- Tetrachlorodibenzodioxin promotes the reaction [AHR protein binds to HNF1A gene] (PMID 28213091)
- Tetrachlorodibenzodioxin promotes the reaction [AHR protein binds to HNRNPR promoter] (PMID 19654925)
- Tetrachlorodibenzodioxin promotes the reaction [AHR protein binds to HOXB13 promoter] (PMID 19654925)
- Tetrachlorodibenzodioxin promotes the reaction [AHR protein binds to HOXB6 promoter] (PMID 19654925)
- Tetrachlorodibenzodioxin promotes the reaction [AHR protein binds to HOXB7 promoter] (PMID 19654925)
- Tetrachlorodibenzodioxin promotes the reaction [AHR protein binds to HPGD gene] (PMID 28213091)
- Tetrachlorodibenzodioxin promotes the reaction [AHR protein binds to HPGDS gene] (PMID 20819909)
- Tetrachlorodibenzodioxin promotes the reaction [AHR protein binds to HP gene] (PMID 28213091)
- Tetrachlorodibenzodioxin promotes the reaction [AHR protein binds to HPS4 promoter] (PMID 19654925)
- Tetrachlorodibenzodioxin promotes the reaction [AHR protein binds to HPX gene] (PMID 28213091)
- Tetrachlorodibenzodioxin promotes the reaction [AHR protein binds to HRG gene] (PMID 28213091)
- Tetrachlorodibenzodioxin promotes the reaction [AHR protein binds to HSD11B1 promoter] (PMID 19654925)
- Tetrachlorodibenzodioxin promotes the reaction [AHR protein binds to HSD17B1 gene] (PMID 28213091)
- Tetrachlorodibenzodioxin promotes the reaction [AHR protein binds to HSD17B2 gene] (PMID 28213091)
- Tetrachlorodibenzodioxin promotes the reaction [AHR protein binds to HSD3B1 gene] (PMID 28213091)
- Tetrachlorodibenzodioxin promotes the reaction [AHR protein binds to HSD3B5 gene] (PMID 28213091)
- Tetrachlorodibenzodioxin promotes the reaction [AHR protein binds to HSF3 promoter] (PMID 19654925)
- Tetrachlorodibenzodioxin promotes the reaction [AHR protein binds to HSPA1A promoter] (PMID 19654925)
- Tetrachlorodibenzodioxin promotes the reaction [AHR protein binds to HSPA1B promoter] (PMID 19654925)
- Tetrachlorodibenzodioxin promotes the reaction [AHR protein binds to HSPA2 promoter] (PMID 19654925)
- Tetrachlorodibenzodioxin promotes the reaction [AHR protein binds to HTATIP2 promoter] (PMID 19654925)
- Tetrachlorodibenzodioxin promotes the reaction [AHR protein binds to HTR3A promoter] (PMID 19654925)
- Tetrachlorodibenzodioxin promotes the reaction [AHR protein binds to HTR7 promoter] (PMID 19654925)
- Tetrachlorodibenzodioxin promotes the reaction [AHR protein binds to HTRA3 promoter] (PMID 19654925)
- Tetrachlorodibenzodioxin promotes the reaction [AHR protein binds to HYAL2 gene] (PMID 28213091)
- Tetrachlorodibenzodioxin promotes the reaction [AHR protein binds to HYCC1 promoter] (PMID 19654925)
- Tetrachlorodibenzodioxin promotes the reaction [AHR protein binds to IARS2 promoter] (PMID 19654925)
- Tetrachlorodibenzodioxin promotes the reaction [AHR protein binds to IBA57 gene] (PMID 28213091)
- Tetrachlorodibenzodioxin promotes the reaction [AHR protein binds to ICOSL promoter] (PMID 19654925)
- Tetrachlorodibenzodioxin promotes the reaction [AHR protein binds to IDO2 gene] (PMID 28213091)
- Tetrachlorodibenzodioxin promotes the reaction [AHR protein binds to IFNG promoter] (PMID 19654925)
- Tetrachlorodibenzodioxin promotes the reaction [AHR protein binds to IGFBP1 gene] (PMID 28213091)
- Tetrachlorodibenzodioxin promotes the reaction [AHR protein binds to IGHA enhancer] (PMID 14718603)
- Tetrachlorodibenzodioxin promotes the reaction [AHR protein binds to IGH enhancer] (PMID 26377645)
- Tetrachlorodibenzodioxin promotes the reaction [AHR protein binds to IL13 promoter] (PMID 19654925)
- Tetrachlorodibenzodioxin promotes the reaction [AHR protein binds to IL22 promoter] (PMID 35295139)
- Tetrachlorodibenzodioxin promotes the reaction [[AHR protein binds to IL2 promoter] which results in increased expression of IL2 mRNA] (PMID 11120824)
- Tetrachlorodibenzodioxin promotes the reaction [AHR protein binds to IL5RA gene] (PMID 20819909)
- Tetrachlorodibenzodioxin promotes the reaction [AHR protein binds to IL5RA promoter] (PMID 19654925)
- Tetrachlorodibenzodioxin promotes the reaction [AHR protein binds to IMPACT promoter] (PMID 19654925)
- Tetrachlorodibenzodioxin promotes the reaction [AHR protein binds to INHBE promoter] (PMID 19654925)
- Tetrachlorodibenzodioxin promotes the reaction [AHR protein binds to INO80C promoter] (PMID 19654925)
- Tetrachlorodibenzodioxin promotes the reaction [AHR protein binds to INSC promoter] (PMID 19654925)
- Tetrachlorodibenzodioxin promotes the reaction [AHR protein binds to INSIG2 gene] (PMID 28213091)
- Tetrachlorodibenzodioxin promotes the reaction [AHR protein binds to INVS promoter] (PMID 19654925)
- Tetrachlorodibenzodioxin promotes the reaction [AHR protein binds to IREB2 gene] (PMID 28213091)
- Tetrachlorodibenzodioxin promotes the reaction [AHR protein binds to IRF9 promoter] (PMID 19654925)
- Tetrachlorodibenzodioxin promotes the reaction [AHR protein binds to IRS1 gene] (PMID 21762485)
- Tetrachlorodibenzodioxin promotes the reaction [AHR protein binds to ISCU gene] (PMID 28213091)
- Tetrachlorodibenzodioxin promotes the reaction [AHR protein binds to ISCU promoter] (PMID 19654925)
- Tetrachlorodibenzodioxin promotes the reaction [AHR protein binds to ITGA11 promoter] (PMID 19654925)
- Tetrachlorodibenzodioxin promotes the reaction [AHR protein binds to ITPR2 gene] (PMID 20819909)
- Tetrachlorodibenzodioxin promotes the reaction [AHR protein binds to ITPRIP promoter] (PMID 19654925)
- Tetrachlorodibenzodioxin promotes the reaction [AHR protein binds to JAM2 promoter] (PMID 19654925)
- Tetrachlorodibenzodioxin promotes the reaction [AHR protein binds to JUN promoter] (PMID 19654925, 21889950)
- Tetrachlorodibenzodioxin promotes the reaction [AHR protein binds to KCNJ11 promoter] (PMID 19654925)
